MNXR107210: (S)-dihydroorotate:NADP+ oxidoreductase

Reaction: H(+) (MNXM1) + orotate (MNXM235) + NADPH (MNXM738702) = (S)-dihydroorotate (MNXM252) + NADP(+) (MNXM5)
Mass and charge balanced.
Compounds:
- H(+) (MNXM1; mnx:PROTON), H, charge 1, SMILES [H+]
- orotate (MNXM235; chebi:30839), C5H3N2O4, charge -1, SMILES O=C1C=C(C(=O)[O-])NC(=O)N1
- NADPH (MNXM738702; chebi:57783), C21H26N7O17P3, charge -4, SMILES NC(=O)C1=CN([C@@H]2O[C@H](COP(=O)([O-])OP(=O)([O-])OC[C@H]3O[C@@H](N4C=NC5=C4N=CN=C5N)[C@H](OP(=O)([O-])[O-])[C@@H]3O)[C@@H](O)[C@H]2O)C=CC1
- (S)-dihydroorotate (MNXM252; chebi:30864), C5H5N2O4, charge -1, SMILES O=C1C[C@@H](C(=O)[O-])NC(=O)N1
- NADP(+) (MNXM5; chebi:58349), C21H25N7O17P3, charge -3, SMILES NC(=O)C1=CC=C[N+]([C@@H]2O[C@H](COP(=O)([O-])OP(=O)([O-])OC[C@H]3O[C@@H](N4C=NC5=C4N=CN=C5N)[C@H](OP(=O)([O-])[O-])[C@@H]3O)[C@@H](O)[C@H]2O)=C1
EC numbers: 1.3.1.15 (dihydroorotate dehydrogenase (NADP(+)))

The same reaction in each source database:
- KEGG R01866 ((S)-dihydroorotate:NADP+ oxidoreductase): (S)-Dihydroorotate + NADP+ <=> Orotate + NADPH + H+
- MetaCyc OROTATE-REDUCTASE-NADPH-RXN: (S)-dihydroorotate + NADP+ => H+ + orotate + NADPH
- Rhea 14861: (S)-dihydroorotate + NADP(+) = orotate + NADPH + H(+)
- ModelSEED rxn01359 ((S)-dihydroorotate:NADP+ oxidoreductase; L-5,6-dihydro-orotate:NAD+ oxidoreductase; R01866; dihydro-orotic dehydrogenase; dihydroorotate dehydrogenase (NADP+); orotate reductase; orotate reductase (NADPH)): NADP + S-Dihydroorotate = NADPH + H+ + Orotate
